Invs (MGI:MGI:1335082)
Organism: Mus musculus
Type: Gene Ontology causal activity model

Annotated activities:
- Invs acts causally upstream of or within epithelial cilium movement involved in determination of left/right asymmetry [mutant phenotype: PMID 10549278]
- Invs acts causally upstream of or within protein localization to ciliary inversin compartment (occurs in metanephros; input Anks6) [mutant phenotype: PMID 29395339]
- Invs acts causally upstream of or within kidney development (results in development of metanephros) [mutant phenotype: PMID 9771707]
- Invs acts causally upstream of or within embryonic heart tube left/right pattern formation (occurs in heart) [mutant phenotype: PMID 9192865]
- Invs acts causally upstream of or within protein phosphorylation (input Anks6) [mutant phenotype: PMID 29395339]
- Invs acts causally upstream of or within animal organ development [mutant phenotype: PMID 9771707]
- Invs acts causally upstream of or within protein localization to ciliary inversin compartment (occurs in metanephros; input Nek8) [mutant phenotype: PMID 29395339]
- Invs acts causally upstream of or within protein localization to ciliary inversin compartment (occurs in metanephros; input Nphp3) [mutant phenotype: PMID 29395339]
- Invs acts causally upstream of or within post-embryonic development [mutant phenotype: PMID 9771707]
- Invs acts causally upstream of or within pancreas development (results in development of pancreas) [mutant phenotype: PMID 9771707]
- Invs has protein binding; input Anks6 [physical interaction: PMID 29395339]
Other statements:
- Invs (located in ciliary base (part of kidney epithelial cell)) [direct assay: PMID 20169535]
- Invs (located in ciliary inversin compartment (part of kidney epithelial cell)) [direct assay: PMID 29395339]